Caption: p53 and potential outcomes of p38MAPK activation. Both pro-apoptotic or survival stimuli can be transduced by p38MAPK pathway. A wide array of MAP3Ks stimuli that converge to MAP2Ks (MKK3 and MKK6) which, in turn, mediate the activation of different p38MAPK isoforms. Preferential activation of specific nodes and isoforms according to the type and/or duration of the stimulus are fundamental in the final biological outcome. In addition, cell-context and integration with other signaling pathways are able to skew the final outcome. In the wtp53 cell-context (left) activated p38MAPK alpha phosphorylates directly wtp53, contributing to its activation, and stabilize p21 mRNA orchestrating growth arrest or apoptosis. Conversely, activated wtp53 induces Wip1 phosphatase expression mediating a negative regulatory feedback on p38MAPK-p53 signaling. Conversely, in a mutant p53 cell-context (right), the increased MKK3 gene expression by mutated protein, through NF-Y and NF-κB transcription factors, could contribute in sustaining and/or enhancing the p38MAPK signaling in a positive regulatory feedback, which potentially supporting further mutant p53 gain-of-function activities and thus cancer cell proliferation, survival or chemoresistance.
Paper: Insights of Crosstalk between p53 Protein and the MKK3/MKK6/p38 MAPK Signaling Pathway in Cancer. Lorenzo Stramucci, et al. Cancers (Basel). 2018 May;10(5):131. PMC5977104, F1
Pathway figure: p53 and potential outcomes of p38MAPK activation
